Gluconeogenesis in Pinus pinaster (Maritime pine)

Class: Carbohydrate biosynthesis

Member: Triosephosphate isomerase, cytosolic, UniProt P81666, EC 5.3.1.1
  D-glyceraldehyde 3-phosphate = dihydroxyacetone phosphate [RHEA:18585]
  Location: Cytoplasm
  Evidence for the pathway: by sequence model
